lck and fyn tyrosine kinases in initiation of tcr activation
Signed pathway graph from BioCarta. Organism: Homo sapiens.

PTPRC activates or gives rise to (+) FYN; LCK
TCR-CD3/MHC II/CD4 is a complex of CD4, MHC class II, TCR-CD3
TCR-CD3/MHC II/CD4/LCK is a complex of LCK, TCR-CD3/MHC II/CD4
TCR-CD3/MHC II/CD4/LCK/ZAP70 is a complex of ZAP70, TCR-CD3/MHC II/CD4/LCK

Genes (5): CD4, FYN, LCK, PTPRC, ZAP70